The stress-triggered signaling pathway leading to DNA damage and cell death
A surprising mediator of oxidative DNA damage. Efrat Dvash, et al. Cell Cycle. 2016;15(7):869-870. PMC4889230, F1

Automatic matches of the figure's words to Homo sapiens gene names (unchecked): CYSLTR1, MGST2, NOX4
